2-deoxy-scyllo-inosamine dehydrogenase (AdoMet-dependent)
EC 1.1.99.38
Class: Oxidoreductases > Acting on the CH-OH group of donors > With unknown physiological acceptors
Systematic name: 2-deoxy-scyllo-inosamine:S-adenosyl-L-methionine 1-oxidoreductase
Also called: btrN (gene name); 2-deoxy-scyllo-inosamine dehydrogenase (SAM-dependent)

[Reaction]
  2-deoxy-scyllo-inosamine + S-adenosyl-L-methionine = 3-amino-2,3-dideoxy-scyllo-inosose + 5'-deoxyadenosine + L-methionine

[Reactions in KEGG]
  2-Deoxy-scyllo-inosamine + S-Adenosyl-L-methionine <=> 3-Amino-2,3-dideoxy-scyllo-inosose + L-Methionine + 5'-Deoxyadenosine (R08893)

[Substrates]
  2-deoxy-scyllo-inosamine; S-adenosyl-L-methionine

[Products]
  3-amino-2,3-dideoxy-scyllo-inosose; 5'-deoxyadenosine; L-methionine

[Pathways]
  Neomycin, kanamycin and gentamicin biosynthesis (map00524)
  Biosynthesis of secondary metabolites (map01110)

[Comment]
  Involved in the biosynthetic pathway of the aminoglycoside antibiotics of the butirosin family. The enzyme from Bacillus circulans was shown to be a radical S-adenosyl-L-methionine (SAM) enzyme. cf. EC 1.1.1.329, 2-deoxy-scyllo-inosamine dehydrogenase.

[Orthologs]
  2-deoxy-scyllo-inosamine dehydrogenase (SAM-dependent) (btrN, K13549)

[History]
  EC 1.1.99.38 created 2012, modified 2013

[References]
  Yokoyama K et al. Characterization and mechanistic study of a radical SAM dehydrogenase in the biosynthesis of butirosin. J Am Chem Soc 129:15147-55 (2007) PMID:18001019
  Yokoyama K et al. Mechanistic study on the reaction of a radical SAM dehydrogenase BtrN by electron paramagnetic resonance spectroscopy. Biochemistry 47:8950-60 (2008) PMID:18672902
